PWAR4 (Prader-Willi/Angelman region gene 4)
Signalling relations curated in SPIKE. Organism: Homo sapiens.

- Interacts with: RRAS2 (Y2H) [PMID 16169070]; HSPA5 (IP) [PMID 19632185]; ATP5F1C (Y2H) [PMID 16169070]; DAPK3 [PMID 12917339]